Organism: Syntrophobacter fumaroxidans (strain DSM 10017 / MPOB)

Sub-pathway: (S)-dihydroorotate from bicarbonate
Step 2 of 3: Aspartate carbamoyltransferase catalytic subunit, gene pyrB (Sfum_2090), UniProt A0LK21, EC 2.1.3.2
  carbamoyl phosphate + L-aspartate = N-carbamoyl-L-aspartate + phosphate + H(+) [RHEA:20013]
  Function: Catalyzes the condensation of carbamoyl phosphate and aspartate to form carbamoyl aspartate and inorganic phosphate, the committed step in the de novo pyrimidine nucleotide biosynthesis pathway.
  Evidence for the pathway: by sequence model
Step 3 of 3: Dihydroorotase, gene pyrC (Sfum_2091), UniProt A0LK22, EC 3.5.2.3
  (S)-dihydroorotate + H2O = N-carbamoyl-L-aspartate + H(+) [RHEA:24296]
  Cofactors: Zn(2+)
  Function: Catalyzes the reversible cyclization of carbamoyl aspartate to dihydroorotate.
  Evidence for the pathway: by sequence model

Pathway: UMP biosynthesis via de novo pathway (pyrimidine metabolism) in Syntrophobacter fumaroxidans (strain DSM 10017 / MPOB).
